Pathway: lipoprotein biosynthesis (diacylglyceryl transfer)
Organism: Cereibacter sphaeroides (strain ATCC 17029 / ATH 2.4.9) (Rhodobacter sphaeroides)

Class: Protein modification

Member: Phosphatidylglycerol--prolipoprotein diacylglyceryl transferase, gene lgt (Rsph17029_0232), UniProt A3PG85, EC 2.5.1.145
  L-cysteinyl-[prolipoprotein] + a 1,2-diacyl-sn-glycero-3-phospho-(1'-sn-glycerol) = an S-1,2-diacyl-sn-glyceryl-L-cysteinyl-[prolipoprotein] + sn-glycerol 1-phosphate + H(+) [RHEA:56712]
  Location: Cell inner membrane; Multi-pass membrane protein
  Function: Catalyzes the transfer of the diacylglyceryl group from phosphatidylglycerol to the sulfhydryl group of the N-terminal cysteine of a prolipoprotein, the first step in the formation of mature lipoproteins.
  Evidence for the pathway: by sequence model
